Candidate Homo sapiens genes, from OCR of the figure and alias matching: MMP9, MMP2, CTNNB1, RAC1, APC, PAK1, CDH5, MMP1, CCND1, LEF1, MMP7, LRP5

Caption: 1. In absence of OCC-MPs, integrins, αV and β3 subunits present on the EC membrane, remain inactivated 2. OCC-MPs interact with integrins through lactadherin, expressed by EC, and phosptidylserine (PS) present on OCC-MPs surface. 3. Internalization of OCC-MP into the EC creates 2 different activations, (i) Extracellularly, metallprotinase matrix of the OCC-MP destructs VE-Cadherin in the adherent junction and leads to the translocalization of β-catenin from the membrane to the cytoplasm. (ii) Intracellularly, OCC-MP activates Rac1, which induces polymerization of the stress fibers and the further phosphorylation of β-catenin 4. Free β-catenin accumulates in the cytoplasm 5. β-catenin is phosphorylated by PAK1/Rac1 pathway on 2 phosphorylation sites Ser552-Ser675 and by Akt on the phosphorylation site Ser552. 6. The phosphorylated β-catenin is translocated to the nucleus where it interacts with the transcription factors TCF/LEF1. 7. The interaction with TCF/LEF1 leads to the up-regulation of Wnt/β-catenin target genes and the mesenchymal markers. This activation promotes proliferation, migration and tube formation. In the off state of Wnt/β-catenin pathway, the destruction complex (APC, Axin, GSK3 and CK1) in the cytoplasm binds and phosphorylates β-catenin at 2 phosphorylation sites Ser33-37 and T41-S45. β-catenin is then ubiquinated and degraded by proteasomes.
Paper: VE-cadherin cleavage by ovarian cancer microparticles induces β-catenin phosphorylation in endothelial cells. Hamda Al Thawadi, et al. Oncotarget. 2016 Feb 2;7(5):5289-5305. PMC4868686, Figure 6
Pathway figure: VE-cadherin cleavage by ovarian cancer microparticles induces Beta-catenin phosphorylation in endothelial cells
